MNXR95907: D-arabinose:NAD+ 1-oxidoreductase

Reaction: NADH (MNXM10) + H(+) (MNXM1) + D-arabinono-1,4-lactone (MNXM778) = D-arabinose (MNXM544) + NAD(+) (MNXM8)
Mass and charge balanced.
Compounds:
- NADH (MNXM10; chebi:57945), C21H27N7O14P2, charge -2, SMILES NC(=O)C1=CN([C@@H]2O[C@H](COP(=O)([O-])OP(=O)([O-])OC[C@H]3O[C@@H](N4C=NC5=C4N=CN=C5N)[C@H](O)[C@@H]3O)[C@@H](O)[C@H]2O)C=CC1
- H(+) (MNXM1; mnx:PROTON), H, charge 1, SMILES [H+]
- D-arabinono-1,4-lactone (MNXM778; chebi:16292), C5H8O5, charge 0, SMILES O=C1O[C@H](CO)[C@@H](O)[C@@H]1O
- D-arabinose (MNXM544; chebi:46994), C5H10O5, charge 0, SMILES OC1OC[C@@H](O)[C@@H](O)[C@@H]1O
- NAD(+) (MNXM8; chebi:57540), C21H26N7O14P2, charge -1, SMILES NC(=O)C1=CC=C[N+]([C@@H]2O[C@H](COP(=O)([O-])OP(=O)([O-])OC[C@H]3O[C@@H](N4C=NC5=C4N=CN=C5N)[C@H](O)[C@@H]3O)[C@@H](O)[C@H]2O)=C1
EC numbers: 1.1.1.116 (D-arabinose 1-dehydrogenase (NAD(+))); 1.1.1.117 (D-arabinose 1-dehydrogenase [NAD(P)(+)])

The same reaction in each source database:
- BiGG ARAB1D1: H+ + Nicotinamide adenine dinucleotide - reduced + D Arabinono 1 4 lactone C5H8O5 = Nicotinamide adenine dinucleotide + D Arabinose C5H10O5
- KEGG R01574 (D-arabinose:NAD+ 1-oxidoreductase): D-Arabinose + NAD+ <=> D-Arabinono-1,4-lactone + NADH + H+
- Rhea 20457: D-arabinose + NAD(+) = D-arabinono-1,4-lactone + NADH + H(+)
- ModelSEED rxn01149 (D-Arabinose:NAD+ 1-oxidoreductase; D-arabinose 1-dehydrogenase (NAD); D-arabinose dehydrogenase [NAD(P)+] heavy chain; R01574): NAD + D-Arabinose = NADH + H+ + D-Arabinono-1,4-lactone
